MNXR157379: Isomerization (C18:5), Mitochondrial

Reaction: 2,6,9,12,15-Octadecapentenoyl Coenzyme A = 3,6,9,12,15-Octadecapentenoyl Coenzyme A
Mass and charge balanced.
Compounds:
- 2,6,9,12,15-Octadecapentenoyl Coenzyme A (MNXM744419; biggM:2octpencoa), C39H56N7O17P3S, charge -4, SMILES CC/C=C/C/C=C/C/C=C/C/C=C/CC/C=C/C(=O)SCCNC(=O)CCNC(=O)[C@H](O)C(C)(C)COP(=O)([O-])OP(=O)([O-])OC[C@H]1O[C@@H](N2C=NC3=C(N)N=CN=C32)[C@H](O)[C@@H]1OP(=O)([O-])[O-]
- 3,6,9,12,15-Octadecapentenoyl Coenzyme A (MNXM744441; biggM:3octpencoa), C39H56N7O17P3S, charge -4, SMILES CC/C=C/C/C=C/C/C=C/C/C=C/C/C=C/CC(=O)SCCNC(=O)CCNC(=O)[C@H](O)C(C)(C)COP(=O)([O-])OP(=O)([O-])OC[C@H]1O[C@@H](N2C=NC3=C(N)N=CN=C32)[C@H](O)[C@@H]1OP(=O)([O-])[O-]

The same reaction in each source database:
- BiGG FAOXC185m (Isomerization (C18:5), Mitochondrial): 2,6,9,12,15-Octadecapentenoyl Coenzyme A = 3,6,9,12,15-Octadecapentenoyl Coenzyme A
- VMH FAOXC185m: 3,6,9,12,15-octadecapentenoylcoa => 2,6,9,12,15-octadecapentenoylcoa
